MNXR203028: reaction in the MetaNetX namespace

Reaction: UTP (MNXM1101474) + thiamine (MNXM730135) = UMP (MNXM1104823) + H(+) (MNXM1) + thiamine diphosphate (MNXM256)
Mass and charge balanced.
Compounds:
- UTP (MNXM1101474; chebi:46398), C9H11N2O15P3, charge -4, SMILES O=C1C=CN([C@@H]2O[C@H](COP(=O)([O-])OP(=O)([O-])OP(=O)([O-])[O-])[C@@H](O)[C@H]2O)C(=O)N1
- thiamine (MNXM730135; chebi:18385), C12H17N4OS, charge 1, SMILES CC1=NC=C(C[N+]2=CSC(CCO)=C2C)C(N)=N1
- UMP (MNXM1104823; chebi:57865), C9H11N2O9P, charge -2, SMILES O=C1C=CN([C@@H]2O[C@H](COP(=O)([O-])[O-])[C@@H](O)[C@H]2O)C(=O)N1
- H(+) (MNXM1; mnx:PROTON), H, charge 1, SMILES [H+]
- thiamine diphosphate (MNXM256; chebi:58937), C12H16N4O7P2S, charge -2, SMILES CC1=NC(N)=C(C[N+]2=CSC(CCOP(=O)([O-])OP(=O)([O-])[O-])=C2C)C=N1

The same reaction in each source database:
- Rhea 79423: thiamine + UTP = thiamine diphosphate + UMP + H(+)
